MNXR97268: Digalactosyldiacylglycerol synthase (n-C18 1)

Reaction: UDP + Digalactosyl-diacylglycerol(n-C18 1) = UDP-alpha-D-galactose + 1,2-Diacyl-3-beta-D-galactosyl-sn-glycerol (n-C18 1)
Not balanced or not checked.
Compounds:
- UDP (MNXM1102128; chebi:58223), C9H11N2O12P2, charge -3, SMILES O=C1C=CN([C@@H]2O[C@H](COP(=O)([O-])OP(=O)([O-])[O-])[C@@H](O)[C@H]2O)C(=O)N1
- Digalactosyl-diacylglycerol(n-C18 1) (MNXM147090; biggM:dgdg181)
- UDP-alpha-D-galactose (MNXM1104754; chebi:66914), C15H22N2O17P2, charge -2, SMILES O=C1C=CN([C@@H]2O[C@H](COP(=O)([O-])OP(=O)([O-])O[C@H]3O[C@H](CO)[C@H](O)[C@H](O)[C@H]3O)[C@@H](O)[C@H]2O)C(=O)N1
- 1,2-Diacyl-3-beta-D-galactosyl-sn-glycerol (n-C18 1) (MNXM146472; biggM:mgdg181)

The same reaction in each source database:
- BiGG DGDG181 (Digalactosyldiacylglycerol synthase (n-C18 1)): UDP C9H11N2O12P2 + Digalactosyl-diacylglycerol(n-C18 1) = UDPgalactose + 1,2-Diacyl-3-beta-D-galactosyl-sn-glycerol (n-C18 1)
